One subsystem of OptFlux repository model iAbaylyiV4, a genome-scale metabolic model of Acinetobacter baylyi ADP1: 1 reaction and 1 gene.
The model file names no subsystems; reactions are grouped by the subsystem or pathway that their identifiers have in BiGG, VMH, KEGG or MetaCyc, so a group may be only a fragment of its pathway.

1. propionate--coa ligase
   propionate + CoA + atp => amp + pyrophosphate + propionyl-coa  (cytosol)
   Genes: acs [ACIAD3475]

Subsystem: beta-alanine biosynthesis II